Batf2 (basic leucine zipper transcription factor, ATF-like 2)
Mus musculus, TRRUST v2

Content: regulatory links found by sentence-based text mining and checked by hand

Activated targets (3):
- Ccl5 (C-C motif chemokine ligand 5): PMID 25957166
- Nos2 (nitric oxide synthase 2, inducible): PMID 25957166
- Tnf (tumor necrosis factor): PMID 25957166
